Pathway: pentose phosphate pathway
Organism: Helicobacter pylori (strain Shi470)

Class: Carbohydrate degradation

Sub-pathway: D-glyceraldehyde 3-phosphate and beta-D-fructose 6-phosphate from D-ribose 5-phosphate and D-xylulose 5-phosphate (non-oxidative stage)
Step 2 of 3: Transaldolase, gene tal (HPSH_07660), UniProt B2UVP1, EC 2.2.1.2
  D-sedoheptulose 7-phosphate + D-glyceraldehyde 3-phosphate = D-erythrose 4-phosphate + beta-D-fructose 6-phosphate [RHEA:17053]
  Location: Cytoplasm
  Evidence for the pathway: by sequence model
